VCL: innate immunity interactions
Curated in InnateDB. Organism: Homo sapiens.

- NME2 physically associates with VCL promoter (physical association; VCL DNA). chromatin immunoprecipitation assay, epithelial cell of lung, lung adenocarcinoma cell line, PMID 25249619